Curated chemical-gene interactions, Comparative Toxicogenomics Database
Organism: Rattus norvegicus

The compound results in increased expression of mRNA:
- Bax, Bcl2, Bcl2l1, Casp2, Casp3, Fas (PMID 12909582)
- Cd44, Gadd45a, Hmga1, Met (PMID 12839939)
- Egfr, Fos, Jun (PMID 10516208)
- Fosl1, Ilk, Myc (PMID 10783328)
- Gapdh, Odc1 (PMID 8025751)
- Il1a, Tnf (PMID 7539275)
- Sod1, Sod2 (PMID 1316905)
- Ccl2 (PMID 10923243)
- Hmox1 (PMID 17365036)
- Nos2 (PMID 12051993)
- Vcam1 (PMID 10444523)

The compound results in increased expression of protein:
- Ccl2 (PMID 10923243)
- Ccl3 (PMID 16601788)
- Egfr (PMID 10516208)
- Hmox1 (PMID 15814490)
- Jun (PMID 9559875)
- Nos2 (PMID 12051993)
- Sod2 (PMID 8025751)

The compound results in increased phosphorylation of protein:
- Mapk1, Mapk3 (PMID 12495932)
- Akt1 (PMID 14627993)

The compound results in decreased expression of mRNA:
- mt-Co3, mt-Nd5 (PMID 12909582)
- Calca (PMID 17365031)

The compound results in increased activity of protein:
- Cat (PMID 1316905)
- Mpo (PMID 12051993)

The compound results in increased secretion of protein:
- Ccl2 (PMID 10923243)
- Tnf (PMID 10486238)

The compound results in increased expression of:
- Fos, Jun (PMID 8679218)

The compound results in decreased activity of protein:
- Gsr, Sod1 (PMID 16601788)

Interactions in context:
- arginyl-glycyl-aspartic acid inhibits the reaction [the compound results in increased phosphorylation of AKT1 protein] (PMID 14627993)
- ITGB1 protein affects the reaction [the compound results in increased phosphorylation of AKT1 protein] (PMID 14627993)
- IL1B protein promotes the reaction [the compound results in increased expression of CCL2 mRNA] (PMID 10923243)
- IL1B protein promotes the reaction [the compound results in increased secretion of CCL2 protein] (PMID 10923243)
- TNF protein promotes the reaction [the compound results in increased expression of CCL2 mRNA] (PMID 10923243)
- TNF protein promotes the reaction [the compound results in increased secretion of CCL2 protein] (PMID 10923243)
- FOSL1 protein promotes the reaction [the compound results in increased expression of CD44 mRNA] (PMID 12839939)
- [the compound results in increased abundance of Hydrogen Peroxide] which results in increased expression of CXCL2 mRNA (PMID 11764986)
- the compound inhibits the reaction [EGF protein binds to EGFR protein] (PMID 10516208)
- Acetylcysteine inhibits the reaction [the compound results in increased expression of EGFR protein] (PMID 26368632)
- Cycloheximide inhibits the reaction [the compound results in increased expression of EGFR protein] (PMID 26368632)
- [the compound results in increased phosphorylation of MAPK1 protein] which results in increased phosphorylation of ELK1 protein (PMID 12495932)
- [the compound results in increased phosphorylation of MAPK3 protein] which results in increased phosphorylation of ELK1 protein (PMID 12495932)
- Acetylcysteine inhibits the reaction [the compound results in increased expression of FOS mRNA] (PMID 7743507)
- Buthionine Sulfoximine promotes the reaction [the compound results in increased expression of FOS mRNA] (PMID 7743507)
- calphostin C inhibits the reaction [the compound results in increased expression of FOS mRNA] (PMID 9242432)
- herbimycin inhibits the reaction [the compound results in increased expression of FOS mRNA] (PMID 9242432)
- Phorbol 12,13-Dibutyrate inhibits the reaction [the compound results in increased expression of FOS mRNA] (PMID 9242432)
- RTKI cpd inhibits the reaction [the compound results in increased expression of FOS mRNA] (PMID 10516208)
- tyrphostin 25 inhibits the reaction [the compound results in increased expression of FOS mRNA] (PMID 9242432)
- FOSL1 protein promotes the reaction [the compound results in increased expression of MET mRNA] (PMID 12839939)
- [the compound co-treated with Lipopolysaccharides] results in increased expression of IL1A mRNA (PMID 9400719)
- tetramethylthiourea inhibits the reaction [the compound results in increased expression of IL1A mRNA] (PMID 7539275)
- the compound promotes the reaction [IL1B protein results in increased expression of VCAM1 mRNA] (PMID 10444523)
- the compound promotes the reaction [IL1B protein results in increased expression of VCAM1 protein] (PMID 10444523)
- ITGB1 protein affects the reaction [the compound results in increased phosphorylation of MAPK1 protein] (PMID 14627993)
- ITGB1 protein affects the reaction [the compound results in increased phosphorylation of MAPK3 protein] (PMID 14627993)
- Acetylcysteine inhibits the reaction [the compound results in increased expression of JUN mRNA] (PMID 7743507)
- Buthionine Sulfoximine promotes the reaction [the compound results in increased expression of JUN mRNA] (PMID 7743507)
- calphostin C inhibits the reaction [the compound results in increased expression of JUN mRNA] (PMID 9242432)
- Phorbol 12,13-Dibutyrate inhibits the reaction [the compound results in increased expression of JUN mRNA] (PMID 9242432)
- arginyl-glycyl-aspartic acid inhibits the reaction [the compound results in increased phosphorylation of MAPK1 protein] (PMID 14627993)
- arginyl-glycyl-aspartic acid inhibits the reaction [the compound results in increased phosphorylation of MAPK3 protein] (PMID 14627993)
- [the compound co-treated with Lipopolysaccharides] results in increased expression of TNF mRNA (PMID 9400719)
- Deferoxamine inhibits the reaction [the compound results in increased secretion of TNF protein] (PMID 7539275)
- Dimethyl Sulfoxide inhibits the reaction [the compound results in increased secretion of TNF protein] (PMID 7539275)
- SN50 peptide inhibits the reaction [the compound results in increased secretion of TNF protein] (PMID 10486238)
- Sodium Azide promotes the reaction [the compound results in increased secretion of TNF protein] (PMID 7539275)
- tetramethylthiourea inhibits the reaction [the compound results in increased expression of TNF mRNA] (PMID 7539275)
- tetramethylthiourea inhibits the reaction [the compound results in increased secretion of TNF protein] (PMID 7539275)

Effects on cell and tissue processes:
- the compound results in decreased alkaline phosphatase activity, in Pulmonary Alveoli, Macrophages, Cells, Cultured (PMID 16601788)
- the compound results in decreased alkaline phosphatase activity, in Alveolar Epithelial Cells, Cells, Cultured (PMID 16601788)
- the compound results in increased apoptotic process, in Pleura, Epithelium, Cells (PMID 10516208, 9705890)
- the compound results in increased apoptotic process, in Pleura, Epithelium, Cells, Cultured (PMID 8679218, 9111221)
- RTKI cpd inhibits the reaction [the compound results in increased apoptotic process], in Pleura, Epithelium, Cells, Cultured (PMID 10516208)
- the compound results in increased cell death, in Pleura, Epithelial Cells, Cell Line (PMID 14617514)
- SB 203580 inhibits the reaction [the compound results in increased cell death], in Pleura, Epithelial Cells, Cell Line (PMID 14617514)
- the compound results in decreased cell population proliferation, in Pleura, Epithelium, Cells, Cultured (PMID 8679218)
- the compound results in increased cell population proliferation, in Pleura, Epithelium, Cells (PMID 9705890)
- the compound results in increased cellular response to DNA damage stimulus, in Pleura, Epithelium, Cells, Cultured (PMID 9111221)
- [the compound results in increased cellular response to DNA damage stimulus] which results in increased abundance of 8-Hydroxy-2'-Deoxyguanosine, in Pleura, Epithelium, Cells, Cultured (PMID 9111221)
- [Iron co-treated with the compound] results in increased cellular response to DNA damage stimulus, in Pleura, Epithelium, Cells, Cultured (PMID 9111221)
- [[Iron co-treated with the compound] results in increased cellular response to DNA damage stimulus] which results in increased abundance of 8-Hydroxy-2'-Deoxyguanosine, in Pleura, Epithelium, Cells, Cultured (PMID 9111221)
- the compound results in increased cellular response to stress, in Lung, Epithelial Cells, Cells, Cultured (PMID 9559875)
- the compound affects chromosome organization, in Epithelial Cells, Cell Line, Tumor (PMID 3180061)
- the compound affects deoxyguanosine metabolic process, in Pleura, Epithelium, Cells, Cultured (PMID 9111221)
- [the compound affects deoxyguanosine metabolic process] which results in increased abundance of 8-Hydroxy-2'-Deoxyguanosine, in Pleura, Epithelium, Cells, Cultured (PMID 9111221)
- [Iron co-treated with the compound] affects deoxyguanosine metabolic process, in Pleura, Epithelium, Cells, Cultured (PMID 9111221)
- [[Iron co-treated with the compound] affects deoxyguanosine metabolic process] which results in increased abundance of 8-Hydroxy-2'-Deoxyguanosine, in Pleura, Epithelium, Cells, Cultured (PMID 9111221)
- the compound results in increased detection of oxidative stress, in Lung, Macrophages, Alveolar (PMID 12495932)
- the compound results in increased detection of oxidative stress, in Bronchi, Epithelium (PMID 12495932)
- the compound results in increased DNA-(apurinic or apyrimidinic site) endonuclease activity, in Pleura, Epithelium, Cells, Cultured (PMID 9443389)
- the compound results in decreased DNA replication, in Pleura, Epithelium, Cells, Cultured (PMID 8679218)
- the compound results in decreased epidermal growth factor binding, in Pleura, Epithelium, Cells, Cell Membrane (PMID 10516208)
- Acetylcysteine inhibits the reaction [the compound affects glutathione metabolic process], in Pleura, Epithelial Cells, Cells, Cultured (PMID 26368632)
- Acetylcysteine inhibits the reaction [[the compound affects glutathione metabolic process] which results in decreased abundance of Glutathione], in Pleura, Epithelial Cells, Cells, Cultured (PMID 26368632)
- the compound affects glutathione metabolic process, in Pleura, Epithelial Cells, Cells, Cultured (PMID 26368632)
- [the compound affects glutathione metabolic process] which results in decreased abundance of Glutathione, in Pleura, Epithelial Cells, Cells, Cultured (PMID 26368632)
- the compound results in decreased glutathione peroxidase activity, in Pulmonary Alveoli, Macrophages, Cells, Cultured (PMID 16601788)
- the compound results in decreased glutathione peroxidase activity, in Alveolar Epithelial Cells, Cells, Cultured (PMID 16601788)
- the compound results in increased glutathione peroxidase activity, in Lung (PMID 1316905)
- the compound results in increased heterotypic cell-cell adhesion, in Pleura, Cells (PMID 10444523)
- the compound results in increased heterotypic cell-cell adhesion, in Pleura (PMID 10444523)
- ICAM1 protein affects the reaction [IL1B protein promotes the reaction [the compound results in increased heterotypic cell-cell adhesion]], in Pleura, Cells (PMID 10444523)
- IL1B protein promotes the reaction [the compound results in increased heterotypic cell-cell adhesion], in Pleura, Cells (PMID 10444523)
- IL1B protein promotes the reaction [the compound results in increased heterotypic cell-cell adhesion], in Pleura (PMID 10444523)
- pimagedine promotes the reaction [the compound results in increased heterotypic cell-cell adhesion], in Pleura, Cells (PMID 10444523)
- [TNF protein co-treated with the compound] results in increased heterotypic cell-cell adhesion, in Pleura, Cells (PMID 10444523)
- VCAM1 protein affects the reaction [the compound results in increased heterotypic cell-cell adhesion], in Pleura, Cells (PMID 10444523)
- VCAM1 protein affects the reaction [IL1B protein promotes the reaction [the compound results in increased heterotypic cell-cell adhesion]], in Pleura, Cells (PMID 10444523)
- the compound results in increased inflammatory response, in Lung (PMID 8025751, 9586808)
- the compound affects mitotic cell cycle, in Pleura, Epithelium, Cells (PMID 9705890)
- the compound affects nitric oxide metabolic process, in Pulmonary Alveoli, Macrophages, Cells, Cultured (PMID 9586808)
- [the compound affects nitric oxide metabolic process] which results in increased abundance of Nitrates, in Pulmonary Alveoli, Macrophages, Cells, Cultured (PMID 9586808)
- [the compound affects nitric oxide metabolic process] which results in increased abundance of Nitrites, in Pulmonary Alveoli, Macrophages, Cells, Cultured (PMID 9586808)
- omega-N-Methylarginine inhibits the reaction [[the compound affects nitric oxide metabolic process] which results in increased abundance of Nitrates], in Pulmonary Alveoli, Macrophages, Cells, Cultured (PMID 9586808)
- omega-N-Methylarginine inhibits the reaction [[the compound affects nitric oxide metabolic process] which results in increased abundance of Nitrites], in Pulmonary Alveoli, Macrophages, Cells, Cultured (PMID 9586808)
- the compound results in increased peptidyl-proline hydroxylation to 4-hydroxy-L-proline, in Lung (PMID 8025751)
- the compound results in increased positive regulation of DNA-binding transcription factor activity, in Pleura, Epithelial Cells, Cells, Cultured (PMID 26368632)
- RTKI cpd inhibits the reaction [the compound results in increased positive regulation of DNA-binding transcription factor activity], in Pleura, Epithelial Cells, Cells, Cultured (PMID 26368632)
- the compound results in increased protein modification process, in Lung, Macrophages, Alveolar (PMID 12495932)
- the compound results in increased protein modification process, in Bronchi, Epithelium (PMID 12495932)
- the compound results in increased superoxide dismutase activity, in Lung (PMID 1316905)

Compound: Asbestos, Crocidolite (MeSH D017638)
